Data on one enzyme class from the literature (BRENDA) (part 34 of 39)

Temperature optimum (continued):
- 65 °C (assay at); Thermoanaerobacter brockii, Sulfolobus acidocaldarius [Miroliaei 2002, Pennacchio 2013a, Pennacchio 2010a]
- 65 °C (reduction of crotonaldehyde); Yokenella sp. [Ying 2014]
- 70 °C; Thermomicrobium roseum, Flavobacterium frigidimaris, Natronomonas pharaonis, Carboxydothermus hydrogenoformans [Yoon 2002, Kazuoka 2007, Cao 2008, Zhou 2013]
- 70 °C (above); Candida sp. (in: Saccharomycetales) [Yabe 1992]
- 70 °C (approximately 70°C); Equus caballus [Barzegar 2009]
- 70 °C (assay at); Pyrococcus furiosus [Kube 2006]
- 70 °C (recombinant enzyme); Geobacillus stearothermophilus [Shim 2003]
- 73 °C; Thermus thermophilus [Pennacchio 2008]
- 75 °C; Thermoplasma acidophilum, Sulfolobus acidocaldarius [Marino-Marmolejo 2009, Pennacchio 2010a]
- 78 °C (the reaction rate increases up to 78°C and then decreases rapidly due to thermal inactivation); Sulfolobus acidocaldarius [Pennacchio 2013a]
- 80 °C; Haloferax volcanii, Pyrobaculum calidifontis [Timpson 2012, Ashraf 2017a]
- 80 °C (assay at); Saccharolobus solfataricus [Friest 2010]
- 83 °C; Picrophilus torridus [Hess 2008]
- 85 °C; Sulfurisphaera tokodaii [Yanai 2009]
- 85 °C (approximately 85°C); Thermoanaerobacter brockii [Barzegar 2009]
- 90 °C; Thermococcus kodakarensis [Wu 2013]
- 95 °C (catalytic activity increased up to 95°C); Aeropyrum pernix [Hirakawa 2004]

Temperature range:
- 10-45 °C (activity increases from 10°C to 45°C); Brassica napus [Stiborova 1979]
- 10-60 °C (10°C: about 65% of maximal activity, 50°C: about 40% of maximal activity); Sporotrichum pulverulentum [Rudge 1986]
- 10-75 °C (activity range, profile overview); [Candida] maris [Kawano 2011]
- 10-80 °C (more than 40% of activity between 40°C and 70°C with all substrates. The enzyme is not capable of reducing acetaldehyde at 80°C, while remaining activity for alcohol oxidation, temperature optimum lies between 50°C to 60°C); Oenococcus oeni [Elleuche 2013]
- 15-50 °C; Saccharomyces cerevisiae [Vanni 2002, Zhao 2009]
- 20-50 °C (20°C: about 80% of maximal activity, 50°C: about 55% of maximal activity); Candida parapsilosis [Nie 2007]
- 20-50 °C (20°C: about 80% of maximal activity, 50°C: about 60% of maximal activity, reduction of N-benzyl-3-pyrrolidinone); Magnusiomyces capitatus [Yamada-Onodera 2007]
- 20-70 °C (20°C: 23% of maximal activity, 70°C: 40% of maximal activity); Leifsonia sp. [Inoue 2005]
- 20-85 °C (20°C: about 65% of maximal activity, 85°C: about 90% of maximal activity); Saccharomyces cerevisiae [Kazuoka 2007]
- 25-60 °C (inactive above); Saccharomyces cerevisiae [Ouyang 2021]
- 25-90 °C; Thermoplasma acidophilum [Marino-Marmolejo 2009]
- 30-65 °C (30°C: 36% of maximal activity, 65°C: 24% of maximal activity); Devosia riboflavina [Kizaki 2008]
- 30-85 °C (maximal activity at 70°C, 60% of maximal activity at 85°C); Thermomicrobium roseum [Yoon 2002]
- 33-35 °C; Zygosaccharomyces rouxii [Vicenzi 1997]
- 45-75 °C; Geobacillus thermodenitrificans [Liu 2009]
- 45-95 °C (continous increase in activity from 40°C to 95°C); Saccharolobus solfataricus [Rella 1987]
- 50-65 °C (more than 50% activity between 50 and 65°C); Bacillus subtilis [Ashraf 2017b]
- 50-80 °C (50°C: 45% of maximal activity, 80°C: about 60% of maximal activity); Natronomonas pharaonis [Cao 2008]
- 60 °C; Brevibacterium sp. [Hirano 2005]
- 60 °C (0°C: about 70% of maximal activity, about 45% of maximal activity); Flavobacterium frigidimaris [Kazuoka 2007]
- 60-90 °C (60°C: 75% of maximal activity, 90°C: 75% of maximal activity); Haloferax volcanii [Timpson 2012]
- 65-85 °C (65°C: about 40% of maximal activity, 85°C: about 35% of maximal activity); Sulfolobus acidocaldarius [Pennacchio 2010a]
- 65-85 °C (65°C: about 60% of maximal activity, 85°C: about 70% of maximal activity); Sulfolobus acidocaldarius [Pennacchio 2013a]
- 70-95 °C (70°C: about 65% of maximal activity, 95°C: about 80% of maximal activity); Sulfurisphaera tokodaii [Yanai 2009]
- 75-90 °C (75°C: about 45% of maximal activity, 90°C: about 45% of maximal activity); Picrophilus torridus [Hess 2008]

pI:
- 4.8 (isoelectric focusing); Mycobacterium sp. [Takeda 2014]
- 4.9 (isoelectric focusing); Geobacillus stearothermophilus [Guagliardi 1996]
- 5.1 (calculated); Mycobacterium sp. [Takeda 2014]
- 5.23 (sequence calculation); Oenococcus oeni [Elleuche 2013]
- 5.5 (Ta1316 ADH, calculated from amino acid sequence); Thermoplasma acidophilum [Marino-Marmolejo 2009]
- 5.7 (calculated); Kluyveromyces marxianus [Lertwattanasakul 2007]
- 6; Thermomicrobium roseum [Yoon 2002]
- 6.1 (calculated); Kluyveromyces marxianus [Lertwattanasakul 2007]
- 6.3 (calculated from sequence, ADH1); Neurospora crassa [Park 2007]
- 6.6; Pyrobaculum calidifontis [Ashraf 2017a]
- 6.98 (calculated from sequence); Polytomella sp. Pringsheim 198.80 [Atteia 2003]
- 8.3 (calculated from sequence); Neurospora crassa [Park 2007]

pH stability:
- 1-2 (30 min, 50°C, 50% loss of activity); Sulfurisphaera tokodaii [Yanai 2009]
- 1-2 (30°C, 1 h, 15% loss of activity); Natronomonas pharaonis [Cao 2008]
- 11 (rapid loss of activity); Arabidopsis thaliana [Cheng 2013]
- 3.3 (30 min, 50°C, 50% loss of activity); Sulfurisphaera tokodaii [Yanai 2009]
- 4 (30°C, 1 h, 30% loss of activity); Natronomonas pharaonis [Cao 2008]
- 4-10 (30 min, 50°C, no loss of activity); Sulfurisphaera tokodaii [Yanai 2009]
- 4-8 (4°C, 48 h, stable); Candida parapsilosis [Nie 2007]
- 5 (30°C, 1 h, 20% loss of activity); Natronomonas pharaonis [Cao 2008]
- 5-9.5 (25°C, 1 h, stable); Leifsonia sp. [Inoue 2005]
- 5.2-6.3 (purified recombinant enzyme expressed from Saccharomyces cerevisiae, at least 80% of the initial activity is retained after 4 min, 30°C); Rhodococcus ruber [Giersberg 2012]
- 5.5-6.3 (purified recombinant enzyme expressed from Hansenula polymorpha, at least 80% of the initial activity is retained after 4 min, 30°C); Rhodococcus ruber [Giersberg 2012]
- 5.8-6.6 (purified recombinant enzyme expressed from Arxula adeninivorans, at least 80% of the initial activity is retained after 4 min, 30°C); Rhodococcus ruber [Giersberg 2012]
- 6-11 (30°C, 1 h, less than 10% loss of activity); Natronomonas pharaonis [Cao 2008]
- 6-8 (at pH 6.0 and 8.0, the activity of free ADH decreases dramatically during the incubation, and 90 min later most of the activity is lost, the immobilized form retains 81% of activity at pH 8.0); Saccharomyces cerevisiae [Zhao 2009]
- 6-9 (isoenzyme 2 and isoenzyme 3); Zea mays [Lai 1982]
- 6.5 (below, Cu-ADH and Co-ADH); Saccharomyces cerevisiae [Vanni 2002]
- 6.5-7 (most stable at); Brassica napus [Stiborova 1979]
- 6.5-9 (native Zn-ADH enzyme); Saccharomyces cerevisiae [Vanni 2002]
- 7-10.6 (stable); Homo sapiens [Woronick 1975]
- 7-9 (with 100 mM diphosphate buffer at pH 9.0, the enzyme only exhibits 49% of activity, a 50% decrease is obtained using 50 mM bis-Tris propane buffer at pH 7.0-7.5 and 9.0, whereas at pH 8 and 8.5 only a 10% reduction is found); Euglena gracilis [Palma-Gutierrez 2008]
- 7.5 (4°C, stable for 2 days); Zymomonas mobilis [Kinoshita 1985]
- 8 (the enzyme is more stable in alkaline conditions); Saccharomyces cerevisiae [Ouyang 2021]
- 8-9 (purified recombinant His-tagged enzyme, 10 min, high stability within this range); Bombyx mori [Wang 2011]

Thermal stability:
- alpha-cyclodextrin causes thermal stabilization and delays the onset of secondary structural unfolding and aggregation by approx. 10°C and the midpoint temperatures by more than 5°C. alpha-Cyclodextrin diminishes the deactivation of the enzyme, decreasing the deactivation constant by more than 50%, and clearly reveals the stabilization of the enzyme not only structurally but also kinetically at higher temperatures; Equus caballus [Barzegar 2008]
- distinct subunits have different deactivation properties; Equus caballus [Skerker 1989]
- effect of salts in the high concentration range on the thermal stability; Saccharomyces cerevisiae [Ikegaya 2005]
- temperature stability profiles of recombinantly expressed enzymes, overview; Rhodococcus ruber [Giersberg 2012]
- -20 °C (loss of activity after 24 h); Meyerozyma guilliermondii [Indrati 1992]
- 100 °C (half-life 130 min); Pyrococcus furiosus [Machielsen 2006]
- 23 °C (unstable at room temperature and above); Homo sapiens [Woronick 1975]
- 25 °C (6 h, more than 90% residual activity); Saccharomyces cerevisiae [Wang 2017]
- 25 °C (purified native enzyme, stable up to); [Candida] maris [Kawano 2011]
- 25 °C (purified recombinant His-tagged enzyme, 10 min, completely stable up to); Bombyx mori [Wang 2011]
- 25 °C (purified recombinant enzyme 6 h, 70% activity remaining); Saccharomyces cerevisiae [Ouyang 2021]
- 25 °C (the half-life of the enzyme is 20 h at 25°C in ammonium bicarbonate buffer pH 7.9 with 1 mM NAD+); Sphingomonas sp. A1 [Beer 2018]
- 30 °C (1 h in 20 mM Tris-HCl buffer, pH 7.0, stable below); Leifsonia sp. [Inoue 2005]
- 30 °C (1 h, 90 mM potassium phosphate buffer, pH 6.5, stable); Devosia riboflavina [Kizaki 2008]
- 30 °C (half-life: 114 min); Picrophilus torridus [Hess 2008]
- 30-55 °C (the specific activity of ADH decreases rapidly above 30°C, ADH is almost completely inactive after a 36 min incubation at 55°C); Saccharomyces cerevisiae [Barzegar 2009]
- 32-41 °C (more than 80% of maximum activity, recombinant enzyme expressed in Saccharomyces cerevisiae); Rhodococcus ruber [Giersberg 2012]
- 32-41 °C (purified recombinant enzyme expressed from Saccharomyces cerevisiae, at least 80% of the initial activity is retained after 4 min); Rhodococcus ruber [Giersberg 2012]
- 34-38 °C (more than 80% of maximum activity, recombinant enzyme expressed in Hansenula polymorpha); Rhodococcus ruber [Giersberg 2012]
- 34-38 °C (purified recombinant enzyme expressed from Hansenula polymorpha, at least 80% of the initial activity is retained after 4 min); Rhodococcus ruber [Giersberg 2012]
- 35 °C (30 min, no significant loss of activity); Brevibacterium sp. [Hirano 2005]
- 35 °C (HLAD is a mesophilic enzyme whose activity and stability are significantly impaired at temperatures over 35°C); Equus caballus [Cea 2009]
- 35-60 °C (58% of the original activity is retained after incubation of the immobilized enzyme at 35°C for 32 h, free enzyme loses 68% activity over a 60 min incubation at 60°C, whereas immobilized ADH retains 44% over a 60 min incubation at 60°C); Saccharomyces cerevisiae [Zhao 2009]
- 38.5-42.5 °C (more than 80% of maximum activity, recombinant enzyme expressed in Arxula adeninivorans); Rhodococcus ruber [Giersberg 2012]
- 38.5-42.5 °C (purified recombinant enzyme expressed from Arxula adeninivorans, at least 80% of the initial activity is retained after 4 min); Rhodococcus ruber [Giersberg 2012]
- 40 °C (1 h in 20 mM Tris-HCl buffer, pH 7.0, retains 80% of its activity); Leifsonia sp. [Inoue 2005]
- 40 °C (1 h, stable); Natronomonas pharaonis [Cao 2008]
- 40 °C (60 min, stable); Oryza sativa [Tong 1988]
- 40 °C (60 min, stable up to); Candida parapsilosis [Nie 2007]
- 40 °C (half-life: 110 min); Picrophilus torridus [Hess 2008]
- 40 °C (inactivation above); Citrobacter sp. [Tsuji 2016a]
- 40 °C (purified enzyme, inactivation); [Candida] maris [Kawano 2011]
- 40 °C (stable below); Meyerozyma guilliermondii [Indrati 1992]
- 45 °C (1 h, 90 mM potassium phosphate buffer, pH 6.5, 70% loss of activity); Devosia riboflavina [Kizaki 2008]
- 45 °C (2 h, free YADH is increasingly deactivated during its incubation with decrease of the enzyme concentration from 3.3 to 0.01 mg/ml because of the dissociation of tetrameric YADH into its subunits); Saccharomyces cerevisiae [Yoshimoto 2008]
- 45 °C (complete loss of activity within 6 h); Saccharomyces cerevisiae [Wang 2017]
- 45 °C (thermal denaturation starts above 45°C. The conformational lock number is 2 when calculated both experimentally and computationally. The enzyme becomes monomer at 46°C, its activity starts to decrease at this temperature. The activity decreases to only 11% of the native ADH activity with a two-phase manner at 49°C. The subunits are dissociated and several intermediates appear); Equus caballus [Moosavi-Movahedi 2013]
- 50 °C (1 h in 20 mM Tris-HCl buffer, pH 7.0, retains 70% of its activity); Leifsonia sp. [Inoue 2005]
- 50 °C (1 h, 15% loss of activity); Natronomonas pharaonis [Cao 2008]
- 50 °C (1 h, 90 mM potassium phosphate buffer, pH 6.5, complete loss of activity); Devosia riboflavina [Kizaki 2008]
- 50 °C (24 h, 109% of initial activity); Sulfolobus acidocaldarius [Pennacchio 2010a]
- 50 °C (24 h, 30% loss of activity); Saccharolobus solfataricus [Rella 1987]
- 50 °C (30 min, 50% loss of activity); Brevibacterium sp. [Hirano 2005]
- 50 °C (60 min, about 50% loss of activity); Candida parapsilosis [Nie 2007]
- 50 °C (half-life: 304 min in absence of NAD+); Flavobacterium frigidimaris [Kazuoka 2007]
- 50 °C (half-life: 35 h); Rhodococcus ruber [Kosjek 2004]
- 50 °C (half-life: 96 min); Picrophilus torridus [Hess 2008]
- 50 °C (stable up to, about 20% remaining activity after 3 h); Saccharomyces cerevisiae [Miroliaei 2002]
- 50 °C (wild-type enzyme Adh1-1S is more stable than mutant enzyme Adh1-1S1108); Zea mays [Osterman 1993]
- 50-60 °C (thermal unfolding of ADH is not observed below 60°C while the kinetic deactivation is observed even at 50°C); Saccharomyces cerevisiae [Miyawaki 2008]
- 55 °C (60 min, 73% loss of activity of enzyme 1, 10% loss of activity of enzyme 2, 21% loss of activity of enzyme 3); Zea mays [Lai 1982]
- 55 °C (ADH is insensitive to thermal stress at 55°C and remains fully active after a 36 min incubation at 55°C); Thermoanaerobacter brockii [Barzegar 2009]
- 55 °C (ADH loses less than 30% of its initial activity after a 36 min incubation at 55°C); Equus caballus [Barzegar 2009]
- 55 °C (half-life 6.2 h); Yokenella sp. [Ying 2014]
- 55 °C (the native enzyme remains completely stable after heating for 3 h at 55°C while the carboxymethylated enzyme loses 10% of activity under the same conditions); Saccharolobus solfataricus [Raia 1996]
- 56 °C (native Zn-ADH enzyme); Saccharomyces cerevisiae [Vanni 2002]
- 56 °C (thermal aggregation occurs at 56°C, the thermal denaturation of ADH is irreversible); Saccharomyces cerevisiae [Markossian 2008]
- 60 °C (1 h in 20 mM Tris-HCl buffer, pH 7.0, retains 24% of its activity); Leifsonia sp. [Inoue 2005]
- 60 °C (1 h, 20% loss of activity); Natronomonas pharaonis [Cao 2008]
- 60 °C (14 h, more than 50% of initial activity); Geobacillus thermodenitrificans [Liu 2009]
- 60 °C (60 min, about 35% loss of activity, soluble enzyme and enzyme covalently immobilized to magnetic Fe3O4 nanoparticles via glutaraldehyde); Saccharomyces cerevisiae [Li 2008]
- 60 °C (60 min, complete loss of activity); Candida parapsilosis [Nie 2007]
- 60 °C (denaturation above); Brassica napus [Stiborova 1979]
- 60 °C (half-life: 2 min in absence of NAD+); Saccharomyces cerevisiae [Kazuoka 2007]
- 60 °C (half-life: 20 h); Saccharolobus solfataricus [Rella 1987]
- 60 °C (half-life: 50 min in absence of NAD+, 143 min in presence of 0.01 mM NAD+); Flavobacterium frigidimaris [Kazuoka 2007]
- 60 °C (half-life: 55 min); Picrophilus torridus [Hess 2008]
- 60 °C (purified recombinant enzyme 15 min, inactivation); Saccharomyces cerevisiae [Ouyang 2021]
- 62.6 °C (wild-type, thermal denaturation midpoint); Geobacillus stearothermophilus [Kirmair 2015]
- 65 °C (60 min, about 80% loss of activity of soluble enzyme, about 55% loss of activity of enzyme covalently immobilized to magnetic Fe3O4 nanoparticles via glutaraldehyde); Saccharomyces cerevisiae [Li 2008]
- 65 °C (at 65°C the half-lives of the native and carboxymethylated enzymes are 9 h and 4 h, respectively); Saccharolobus solfataricus [Raia 1996]
- 65 °C (half-life: 20 min in absence of NAD+); Flavobacterium frigidimaris [Kazuoka 2007]
- 65 °C (inactivation constant for ADHI: 1.23 per min, inactivation constant for ADH II: 0.13 per min); Zymomonas mobilis [Kinoshita 1985]
- 65 °C (pH 8.0, protein concentration 2.5 mg/ml, 16 h, stable. 50% loss of activity after 8 h at protein concentration of 0.5 mg/ml); Saccharolobus solfataricus [Ammendola 1992]
- 65 °C (the activity of the recombinant wild type enzyme slowly decreases to 50% after 16 h at 65°C); Saccharolobus solfataricus [Ammendola 1995]
- 65-88 °C (the single and double mutant are less thermoresistant than the wild type enzyme, displaying a transition temperature of 78 and 88°C, respectively, which are 17 and 7°C lower than that of the wild-type enzyme. At 65°C the single mutant W95L is 10fold less active and the double mutant W95L/N249Y is about 6fold more active than wild type enzyme, the reaction rate catalyzed by the double mutant W95L/N249Y increases more markedly than that of the wild type enzyme up to a temperature of about 83°C and then decreases rapidly due to thermal inactivation. The reaction rate of the single mutant W95L increases more slowly up to about 80°C and then decreases rapidly. At 65°C the single mutant is 10fold less active and the double mutant is about 6fold more active than wild type enzyme.); Saccharolobus solfataricus [Pennacchio 2009]
- 65.3 °C (mutant C257L, thermal denaturation midpoint); Geobacillus stearothermophilus [Kirmair 2015]
- 68 °C (purified recombinant enzyme, most stable at); Geobacillus stearothermophilus [Shim 2003]
- 69 °C (Cu-ADH enzyme); Saccharomyces cerevisiae [Vanni 2002]
- 70 °C (1 h in 20 mM Tris-HCl buffer, pH 7.0, complete loss of activity); Leifsonia sp. [Inoue 2005]
- 70 °C (1 h, 40% loss of activity); Natronomonas pharaonis [Cao 2008]
- 70 °C (10 min, stable. 120 min, 50% loss of activity); Sulfurisphaera tokodaii [Yanai 2009]
- 70 °C (24 h, 76% of initial activity); Sulfolobus acidocaldarius [Pennacchio 2010a]
- 70 °C (30 min, no loss of activity); Aeropyrum pernix [Hirakawa 2004]
- 70 °C (above, Co-ADH enzyme); Saccharomyces cerevisiae [Vanni 2002]
- 70 °C (half-life: 42 min); Picrophilus torridus [Hess 2008]
- 70 °C (half-life: 5 h); Saccharolobus solfataricus [Rella 1987]
- 70 °C (half-life: 6 min in absence of NAD+); Flavobacterium frigidimaris [Kazuoka 2007]
- 70 °C (pH 9.0, 50 mM Tris-HCl, 24% loss of acrtivity); Sulfolobus acidocaldarius [Pennacchio 2010a]
- 70 °C (purified recombinant enzyme expressed from Hansenula polymorpha, over 80% of the initial activity is retained after 60 min); Rhodococcus ruber [Giersberg 2012]
- 70 °C (remains quite stable at 70°C in the absence of chelating agents); Saccharolobus solfataricus [Raia 2001]
- 70 °C (stable upt to); Thermomicrobium roseum [Yoon 2002]
- 70-80 °C (wild type and mutant enzyme N249Y are stable at 70°C, the mutant enzyme seems more thermoresistant than the wild type enzyme up to a temperature of 80°C, after which its activity decreases abruptly); Saccharolobus solfataricus [Giordano 1999]
- 73 °C (inactivation above); Thermus thermophilus [Pennacchio 2008]
- 75 °C (30 min, stable up to); Sulfolobus acidocaldarius [Pennacchio 2013a]
- 75 °C (and above, rapid loss of activity); Thermomicrobium roseum [Yoon 2002]
- 75 °C (inactivation); Saccharomyces cerevisiae [Miroliaei 2002]
- 80 °C (1 h, 50% loss of activity); Natronomonas pharaonis [Cao 2008]
- 80 °C (12 h, 80% residual activity); Pyrobaculum calidifontis [Ashraf 2017a]
- 80 °C (30 min, about 20% loss of activity); Aeropyrum pernix [Hirakawa 2004]
- 80 °C (5 h, more than 60% residual activity); Thermotoga maritima [Willies 2010]
- 80 °C (half-life: 18 min); Picrophilus torridus [Hess 2008]
- 80 °C (stable up to); Sulfurisphaera tokodaii [Kontani 2014]
- 85 °C (pH 8.0, protein concentration 0.5 mg/ml, 3 h, 50% loss of activity); Saccharolobus solfataricus [Ammendola 1992]
- 85 °C (remaining activity); Geobacillus stearothermophilus [Shim 2003]
- 85 °C (slight residual activity); Thermomicrobium roseum [Yoon 2002]

Enzyme: EC 1.1.1.1: alcohol dehydrogenase.

References:
[Tong 1988] Tong, W.F.; Lin, S.W. Purification and biochemical properties of rice alcohol dehydrogenase (1988), Bot. Bull. Acad. Sin., 29, 245-253.
[Woronick 1975] Woronick, C.L. Alcohol dehydrogenase from human liver (1975), Methods Enzymol., 41B, 369-374.
[Skerker 1989] Skerker, P.S.; Clark, D.S. Thermostability of alcohol dehydrogenase: evidence for distinct subunits with different deactivation properties (1989), Biotechnol. Bioeng., 33, 62-71.
[Rella 1987] Rella, R.; Raia, C.A.; Pensa, M.; Pisani, F.M.; Gambacorta, A.; de Rosa, M.; Rossi, M. A novel archaebacterial NAD+-dependent alcohol dehydrogenase. Purification and properties (1987), Eur. J. Biochem., 167, 475-479.
[Kinoshita 1985] Kinoshita, S.; Kakizono, T.; Kadota, K.; Das, K.; Taguchi, H. Purification of two alcohol dehydrogenases from Zymomonas mobilis and their properties (1985), Appl. Microbiol. Biotechnol., 22, 249-254.
[Ammendola 1992] Ammendola, S.; Raia, C.A.; Caruso, C.; Camardella, L.; D'Auria, S.; De Rosa, M.; Rossi, M. Thermostable NAD(+)-dependent alcohol dehydrogenase from Sulfolobus solfataricus: gene and protein sequence determination and relationship to other alcohol dehydrogenases (1992), Biochemistry, 31, 12514-12523.
[Stiborova 1979] Stiborova, M.; Leblova, S. Kinetics of the reaction catalysed by rape alcohol dehydrogenase (1979), Phytochemistry, 18, 23-24.
[Lai 1982] Lai, Y.K.; Chandlee, J.M.; Scandalios, J.G. Purification and characterization of three non-allelic alcohol dehydrogenase isoenzymes in maize (1982), Biochim. Biophys. Acta, 706, 9-18.
[Yabe 1992] Yabe, M.; Shitara, K.; Kawashima, J.; Shinoyama, H.; Ando, A.; Fujii, T. Purification and properties of an alcohol dehydrogenase isozyme from a methanol-using yeast, Candida sp. N-16 (1992), Biosci. Biotechnol. Biochem., 56, 338-339.
[Rudge 1986] Rudge, J.; Bickerstaff, G.F. Purification and properties of an alcohol dehydrogenase from Sporotrichum pulverulentum (1986), Enzyme Microb. Technol., 8, 120-124.
[Indrati 1992] Indrati, R.; Ohita, Y. Purification and properties of alcohol dehydrogenase from a mutant strain of Candida guilliermondii (1992), Can. J. Microbiol., 38, 953-957.
[Osterman 1993] Osterman, J.C.; Chiang, Y.; Markwell, J. Characterization of mutation-induced changes in the maize (Zea mays L.) ADH1-1S1108 alcohol dehydrogenase (1993), Biochem. Genet., 31, 497-506.
[Kosjek 2004] Kosjek, B.; Stampfer, W.; Pogorevc, M.; Goessler, W.; Faber, K.; Kroutil, W. Purification and characterization of a chemotolerant alcohol dehydrogenase applicable to coupled redox reactions (2004), Biotechnol. Bioeng., 86, 55-62.
[Yoon 2002] Yoon, S.Y.; Noh, H.S.; Kim, E.H.; Kong, K.H. The highly stable alcohol dehydrogenase of Thermomicrobium roseum: purification and molecular characterization (2002), Comp. Biochem. Physiol. B, 132, 415-422.
[Miroliaei 2002] Miroliaei, M.; Nemat-Gorgani, M. Effect of organic solvents on stability and activity of two related alcohol dehydrogenases: a comparative study (2002), Int. J. Biochem. Cell Biol., 34, 169-175.
[Vanni 2002] Vanni, A.; Anfossi, L.; Pessione, E.; Giovannoli, C. Catalytic and spectroscopic characterisation of a copper-substituted alcohol dehydrogenase from yeast (2002), Int. J. Biol. Macromol., 30, 41-45.
[Shim 2003] Shim, E.J.; Jeon, S.H.; Kong, K.H. Overexpression, purification, and biochemical characterization of the thermostable NAD-dependent alcohol dehydrogenase from Bacillus stearothermophilus (2003), J. Microbiol. Biotechnol., 13, 738-744.
[Vicenzi 1997] Vicenzi, J.T.; Zmijewski, M.J.; Reinhard, M.R.; Landen, B.E.; Muth, W.L.; Marler, P.G. Large-scale stereoselective enzymatic ketone reduction with in-situ product removal via polymeric adsorbent resins (1997), Enzyme Microb. Technol., 20, 494-499.
[Inoue 2005] Inoue, K.; Makino, Y.; Itoh, N. Purification and characterization of a novel alcohol dehydrogenase from Leifsonia sp. strain S749: a promising biocatalyst for an asymmetric hydrogen transfer bioreduction (2005), Appl. Environ. Microbiol., 71, 3633-3641.
[Machielsen 2006] Machielsen, R.; Uria, A.R.; Kengen, S.W.; van der Oost, J. Production and characterization of a thermostable alcohol dehydrogenase that belongs to the aldo-keto reductase uperfamily (2006), Appl. Environ. Microbiol., 72, 233-238.
[Kazuoka 2007] Kazuoka, T.; Oikawa, T.; Muraoka, I.; Kuroda, S.; Soda, K. A cold-active and thermostable alcohol dehydrogenase of a psychrotorelant from Antarctic seawater, Flavobacterium frigidimaris KUC-1 (2007), Extremophiles, 11, 257-267.
[Ikegaya 2005] Ikegaya, K. Kinetic analysis about the effects of neutral salts on the thermal stability of yeast alcohol dehydrogenase (2005), J. Biochem., 137, 349-354.
[Hirano 2005] Hirano, J.; Miyamoto, K.; Ohta, H. Purification and characterization of the alcohol dehydrogenase with a broad substrate specificity originated from 2-phenylethanol-assimilating Brevibacterium sp. KU 1309 (2005), J. Biosci. Bioeng., 100, 318-322.
[Raia 1996] Raia, C.A.; Caruso, C.; Marino, M.; Vespa, N.; Rossi, M. Activation of Sulfolobus solfataricus alcohol dehydrogenase by modification of cysteine residue 38 with iodoacetic acid (1996), Biochemistry, 35, 638-647.
[Giordano 1999] Giordano, A.; Cannio, R.; La Cara, F.; Bartolucci, S.; Rossi, M.; Raia, C.A. Asn249Tyr substitution at the coenzyme binding domain activates Sulfolobus solfataricus alcohol dehydrogenase and increases its thermal stability. (1999), Biochemistry, 38, 3043-3054.
[Raia 2001] Raia, C.A.; Giordano, A.; Rossi, M. Alcohol dehydrogenase from Sulfolobus solfataricus (2001), Methods Enzymol., 331, 176-195.
[Ammendola 1995] Ammendola, S.; Raucci, G.; Incani, O.; Mele, A.; Tramontano, A.; Wallace, A. Replacing the glutamate ligand in the structural zinc site of Sulfolobus solfataricus alcohol dehydrogenase with a cysteine decreases thermostability. (1995), Protein Eng., 8, 31-37.
[Nie 2007] Nie, Y.; Xu, Y.; Mu, X.Q.; Wang, H.Y.; Yang, M.; Xiao, R. Purification, characterization, gene cloning, and expression of a novel alcohol dehydrogenase with anti-prelog stereospecificity from Candida parapsilosis (2007), Appl. Environ. Microbiol., 73, 3759-3764.
[Pennacchio 2008] Pennacchio, A.; Pucci, B.; Secundo, F.; La Cara, F.; Rossi, M.; Raia, C.A. Purification and characterization of a novel recombinant highly enantioselective short-chain NAD(H)-dependent alcohol dehydrogenase from Thermus thermophilus (2008), Appl. Environ. Microbiol., 74, 3949-3958.
[Park 2007] Park, Y.C.; San, K.Y.; Bennett, G.N. Characterization of alcohol dehydrogenase 1 and 3 from Neurospora crassa FGSC2489 (2007), Appl. Microbiol. Biotechnol., 76, 349-356.
[Hess 2008] Hess, M.; Antranikian, G. Archaeal alcohol dehydrogenase active at increased temperatures and in the presence of organic solvents (2008), Appl. Microbiol. Biotechnol., 77, 1003-1013.
[Lertwattanasakul 2007] Lertwattanasakul, N.; Sootsuwan, K.; Limtong, S.; Thanonkeo, P.; Yamada, M. Comparison of the gene expression patterns of alcohol dehydrogenase isozymes in the thermotolerant yeast Kluyveromyces marxianus and their physiological functions (2007), Biosci. Biotechnol. Biochem., 71, 1170-1182.
[Barzegar 2008] Barzegar, A.; Moosavi-Movahedi, A.A.; Rezaei-Zarchi, S.; Saboury, A.A.; Ganjali, M.R.; Norouzi, P.; Hakimelahi, G.H.; Tsai, F.Y. The mechanisms underlying the effect of alpha-cyclodextrin on the aggregation and stability of alcohol dehydrogenase (2008), Biotechnol. Appl. Biochem., 49, 203-211.
[Yoshimoto 2008] Yoshimoto, M.; Sato, M.; Yoshimoto, N.; Nakao, K. Liposomal encapsulation of yeast alcohol dehydrogenase with cofactor for stabilization of the enzyme structure and activity (2008), Biotechnol. Prog., 24, 576-582.
[Cao 2008] Cao, Y.; Liao, L.; Xu, X.W.; Oren, A.; Wang, C.; Zhu, X.F.; Wu, M. Characterization of alcohol dehydrogenase from the haloalkaliphilic archaeon Natronomonas pharaonis (2008), Extremophiles, 12, 471-476.
[Li 2008] Li, G.Y.; Huang, K.L.; Jiang, Y.R.; Yang, D.L.; Ding, P. Preparation and characterization of Saccharomyces cerevisiae alcohol dehydrogenase immobilized on magnetic nanoparticles (2008), Int. J. Biol. Macromol., 42, 405-412.
[Yamada-Onodera 2007] Yamada-Onodera, K.; Fukui, M.; Tani, Y. Purification and characterization of alcohol dehydrogenase reducing N-benzyl-3-pyrrolidinone from Geotrichum capitatum (2007), J. Biosci. Bioeng., 103, 174-178.
[Kizaki 2008] Kizaki, N.; Yasohara, Y.; Nagashima, N.; Hasegawa, J. Characterization of novel alcohol dehydrogenase of Devosia riboflavina involved in stereoselective reduction of 3-pyrrolidinone derivatives (2008), J. Mol. Catal. B, 51, 73-80.
[Zhao 2009] Zhao, Q.; Hou, Y.; Gong, G.H.; Yu, M.A.; Jiang, L.; Liao, F. Characterization of alcohol dehydrogenase from permeabilized brewers yeast cells immobilized on the derived attapulgite nanofibers (2009), Appl. Biochem. Biotechnol., 160, 2287-2299.
[Markossian 2008] Markossian, K.A.; Golub, N.V.; Khanova, H.A.; Levitsky, D.I.; Poliansky, N.B.; Muranov, K.O.; Kurganov, B.I. Mechanism of thermal aggregation of yeast alcohol dehydrogenase I: role of intramolecular chaperone (2008), Biochim. Biophys. Acta, 1784, 1286-1293.
[Miyawaki 2008] Miyawaki, O.; Ma, G.; Horie, T.; Hibi, A.; Ishikawa, T.; Kimura, S. Thermodynamic, kinetic, and operational stabilities of yeast alcohol dehydrogenase in sugar and compatible osmolyte solutions (2008), Enzyme Microb. Technol., 43, 495-499.
[Cea 2009] Cea, G.; Wilson, L.; Bolivar, J.; Markovits, A.; Illanes, A. Effect of chain length on the activity of free and immobilized alcohol dehydrogenase towards aliphatic alcohols (2009), Enzyme Microb. Technol., 44, 135-138.
[Barzegar 2009] Barzegar, A.; Moosavi-Movahedi, A.; Pedersen, J.; Miroliaei, M. Comparative thermostability of mesophilic and thermophilic alcohol dehydrogenases: Stability-determining roles of proline residues and loop conformations (2009), Enzyme Microb. Technol., 45, 73-79.
[Pennacchio 2009] Pennacchio, A.; Esposito, L.; Zagari, A.; Rossi, M.; Raia, C.A. Role of Tryptophan 95 in substrate specificity and structural stability of Sulfolobus solfataricus alcohol dehydrogenase (2009), Extremophiles, 13, 751-761.
[Palma-Gutierrez 2008] Palma-Gutierrez, H.; Rodriguez-Zavala, J.; Jasso-Chavez, R.; Moreno-Sanchez, R.; Saavedra, E. Gene cloning and biochemical characterization of an alcohol dehydrogenase from Euglena gracilis (2008), J. Eukaryot. Microbiol., 55, 554-561.
[Marino-Marmolejo 2009] Marino-Marmolejo, E.N.; De Leon-Rodriguez, A.; de la Rosa, A.P.; Santos, L. Heterologous expression and characterization of an alcohol dehydrogenase from the archeon Thermoplasma acidophilum (2009), Mol. Biotechnol., 42, 61-67.
[Yanai 2009] Yanai, H.; Doi, K.; Ohshima, T. Sulfolobus tokodaii ST0053 produces a novel thermostable, NAD-dependent medium-chain alcohol dehydrogenase (2009), Appl. Environ. Microbiol., 75, 1758-1763.
[Pennacchio 2013a] Pennacchio, A.; Sannino, V.; Sorrentino, G.; Rossi, M.; Raia, C.A.; Esposito, L. Biochemical and structural characterization of recombinant short-chain NAD(H)-dependent dehydrogenase/reductase from Sulfolobus acidocaldarius highly enantioselective on diaryl diketone benzil (2013), Appl. Microbiol. Biotechnol., 97, 3949-3964.
[Pennacchio 2010a] Pennacchio, A.; Giordano, A.; Pucci, B.; Rossi, M.; Raia, C.A. Biochemical characterization of a recombinant short-chain NAD(H)-dependent dehydrogenase/reductase from Sulfolobus acidocaldarius (2010), Extremophiles, 14, 193-204.
[Elleuche 2013] Elleuche, S.; Fodor, K.; Klippel, B.; von der Heyde, A.; Wilmanns, M.; Antranikian, G. Structural and biochemical characterisation of a NAD+-dependent alcohol dehydrogenase from Oenococcus oeni as a new model molecule for industrial biotechnology applications (2013), Appl. Microbiol. Biotechnol., 97, 8963-8975.
[Kawano 2011] Kawano, S.; Yano, M.; Hasegawa, J.; Yasohara, Y. Purification and characterization of an NADH-dependent alcohol dehydrogenase from Candida maris for the synthesis of optically active 1-(pyridyl)ethanol derivatives (2011), Biosci. Biotechnol. Biochem., 75, 1055-1060.
[Zhou 2013] Zhou, S.; Zhang, S.C.; Lai, D.Y.; Zhang, S.L.; Chen, Z.M. Biocatalytic characterization of a short-chain alcohol dehydrogenase with broad substrate specificity from thermophilic Carboxydothermus hydrogenoformans (2013), Biotechnol. Lett., 35, 359-365.
[Kube 2006] Kube, J.; Brokamp, C.; Machielsen, R.; van der Oost, J.; Maerkl, H. Influence of temperature on the production of an archaeal thermoactive alcohol dehydrogenase from Pyrococcus furiosus with recombinant Escherichia coli (2006), Extremophiles, 10, 221-227.
[Wang 2011] Wang, N.; Shi, H.; Yao, Q.; Zhou, Y.; Kang, L.; Chen, H.; Chen, K. Cloning, expression and characterization of alcohol dehydrogenases in the silkworm Bombyx mori (2011), Genet. Mol. Biol., 34, 240-243.
[Giersberg 2012] Giersberg, M.; Degelmann, A.; Bode, R.; Piontek, M.; Kunze, G. Production of a thermostable alcohol dehydrogenase from Rhodococcus ruber in three different yeast species using the Xplor2 transformation/expression platform (2012), J. Ind. Microbiol. Biotechnol., 39, 1385-1396.
[Friest 2010] Friest, J.A.; Maezato, Y.; Broussy, S.; Blum, P.; Berkowitz, D.B. Use of a robust dehydrogenase from an archael hyperthermophile in asymmetric catalysis-dynamic reductive kinetic resolution entry into (S)-profens (2010), J. Am. Chem. Soc., 132, 5930-5931.
[Timpson 2012] Timpson, L.M.; Liliensiek, A.K.; Alsafadi, D.; Cassidy, J.; Sharkeym M.A.; Liddell, S.; Allers, T.; Paradisi, F. A comparison of two novel alcohol dehydrogenase enzymes (ADH1 and ADH2) from the extreme halophile Haloferax volcanii (2012), Appl. Microbiol. Biotechnol., 97, 195-203.
[Hirakawa 2004] Hirakawa, H.; Kamiya, N.; Kawarabayashi, Y.; Nagamune, T. Properties of an alcohol dehydrogenase from the hyperthermophilic archaeon Aeropyrum pernix K1 (2004), J. Biosci. Bioeng., 97, 202-206.
[Wu 2013] Wu, X.; Zhang, C.; Orita, I.; Imanaka, T.; Fukui, T.; Xing, X.H. Thermostable alcohol dehydrogenase from Thermococcus kodakarensis KOD1 for enantioselective bioconversion of aromatic secondary alcohols (2013), Appl. Environ. Microbiol., 79, 2209-2217.
[Ying 2014] Ying, X.; Wang, Y.; Xiong, B.; Wu, T.; Xie, L.; Yu, M.; Wang, Z. Characterization of an allylic/benzyl alcohol dehydrogenase from Yokenella sp. strain WZY002, an organism potentially useful for the synthesis of alpha,beta-unsaturated alcohols from allylic aldehydes and ketones (2014), Appl. Environ. Microbiol., 80, 2399-2409.
[Kirmair 2015] Kirmair, L.; Seiler, D.L.; Skerra, A. Stability engineering of the Geobacillus stearothermophilus alcohol dehydrogenase and application for the synthesis of a polyamide 12 precursor (2015), Appl. Microbiol. Biotechnol., 99, 10501-10513.
[Kontani 2014] Kontani, A.; Masuda, M.; Matsumura, H.; Nakamura, N.; Yohda, M.; Ohno, H. A bioanode using thermostable alcohol dehydrogenase for an ethanol biofuel cell operating at high temperatures (2014), Electroanalysis, 26, 682-686.
[Willies 2010] Willies, S.; Isupov, M.; Littlechild, J. Thermophilic enzymes and their applications in biocatalysis: a robust aldo-keto reductase (2010), Environ. Technol., 31, 1159-1167.
[Guagliardi 1996] Guagliardi, A.; Martino, M.; Iaccarino, I.; De Rosa, M.; Rossi, M.; Bartolucci, S. Purification and characterization of the alcohol dehydrogenase from a novel strain of Bacillus stearothermophilus growing at 70°C (1996), Int. J. Biochem. Cell Biol., 28, 239-246.
[Takeda 2014] Takeda, M.; Anamizu, S.; Motomatsu, S.; Chen, X.; Thapa Chhetri, R. Identification and characterization of a mycobacterial NAD+-dependent alcohol dehydrogenase with superior reduction of diacetyl to (S)-acetoin (2014), Biosci. Biotechnol. Biochem., 78, 1879-1886.
[Moosavi-Movahedi 2013] Moosavi-Movahedi, F.; Saboury, A.A.; Alijanvand, H.H.; Bohlooli, M.; Salami, M.; Moosavi-Movahedi, A.A. Thermal inactivation and conformational lock studies on horse liver alcohol dehydrogenase: structural mechanism (2013), Int. J. Biol. Macromol., 58, 66-72.
[Tsuji 2016a] Tsuji, K.; Yoon, K.S.; Ogo, S. Biochemical characterization of a bifunctional acetaldehyde-alcohol dehydrogenase purified from a facultative anaerobic bacterium Citrobacter sp. S-77 (2016), J. Biosci. Bioeng., 121, 253-258.
[Atteia 2003] Atteia, A.; van Lis, R.; Mendoza-Hernández, G.; Henze, K.; Martin, W.; Riveros-Rosas, H.; González-Halphen, D. Bifunctional aldehyde/alcohol dehydrogenase (ADHE) in chlorophyte algal mitochondria (2003), Plant Mol. Biol., 53, 175-188.
[Cheng 2013] Cheng, F.; Hu, T.; An, Y.; Huang, J.; Xu, Y. Purification and enzymatic characterization of alcohol dehydrogenase from Arabidopsis thaliana (2013), Protein Expr. Purif., 90, 74-77.
[Wang 2017] Wang, H.; Xiao, D.; Zhou, C.; Wang, L.; Wu, L.; Lu, Y.; Xiang, Q.; Zhao, K.; Li, X.; Ma, M. YLL056C from Saccharomyces cerevisiae encodes a novel protein with aldehyde reductase activity (2017), Appl. Microbiol. Biotechnol., 101, 4507-4520.
[Ashraf 2017a] Ashraf, R.; Rashid, N.; Kanai, T.; Imanaka, T.; Akhtar, M. Pcal_1311, an alcohol dehydrogenase homologue from Pyrobaculum calidifontis, displays NADH-dependent high aldehyde reductase activity (2017), Extremophiles, 21, 1101-1110.
[Beer 2018] Beer, B.; Pick, A.; Doering, M.; Lommes, P.; Sieber, V. Substrate scope of a dehydrogenase from Sphingomonas species A1 and its potential application in the synthesis of rare sugars and sugar derivatives (2018), Microb. Biotechnol., 11, 747-758 .
[Ashraf 2017b] Ashraf, R.; Rashid, N.; Basheer, S.; Aziz, I.; Akhtar, M. Glutathione-dependent formaldehyde dehydrogenase homolog from Bacillus subtilis strain R5 is a propanol-preferring alcohol dehydrogenase (2017), Biochemistry, 82, 13-23 .
[Ouyang 2021] Ouyang, Y.; Li, Q.; Kuang, X.; Wang, H.; Wu, J.; Ayepa, E.; Chen, H.; Abrha, G.; Zhang, Z.; Li, X.; Ma, M. YMR152W from Saccharomyces cerevisiae encoding a novel aldehyde reductase for detoxification of aldehydes derived from lignocellulosic biomass (2021), J. Biosci. Bioeng., 131, 39-46 .
[Liu 2009] Liu, X.; Dong, Y.; Zhang, J.; Zhang, A.; Wang, L.; Feng, L. Two novel metal-independent long-chain alkyl alcohol dehydrogenases from Geobacillus thermodenitrificans NG80-2 (2009), Microbiology, 155, 2078-2085 .